Relationship between PS, PC, and PE in the glycerophospholipid metabolic pathway
Luteolin alleviates depression‐like behavior by modulating glycerophospholipid metabolism in the hippocampus and prefrontal cortex of LOD rats. Xiaofeng Wu, et al. CNS Neurosci Ther. 2024 Mar;30(3):e14455. PMC10916417, F6

The relationship between PS, PC, and PE in the glycerophospholipid metabolic pathway.

Candidate Homo sapiens genes, from OCR of the figure and alias matching: PC, PHOSPHO1, PTDSS1, PCYT2, PISD, PTDSS2
